Distribution of Gerbera transcripts in the Jasmonic acid biosynthetic pathway (Howe, ; Wasternack, )
Transcriptome Analysis of Gerbera hybrida Including in silico Confirmation of Defense Genes Found. Yiqian Fu, et al. Front Plant Sci. 2016;7:247. PMC4771743, F4

Distribution of Gerbera transcripts in the Jasmonic acid biosynthetic pathway (Howe, ; Wasternack, ). Each enzyme name is followed with the number of contigs homologous to the gene family encoding this enzyme between brackets. LOX, lipoxygenase; AOS, allene oxide synthase; AOC, allene oxide cyclase; OPDR, 12-oxo-phytodienoic acid reductase; JAR1, JA amino acid conjugate synthase; JA-Ile, jasmonate-isoleucine.

Possible Homo sapiens genes, matched automatically to the figure's text: AOC1
